Candidate Homo sapiens genes, from OCR of the figure and alias matching: ENPP1, GPT, DAP

Caption: Dynmics of starch biosynthetic pathway during development stages of pericarp and endosperm. The starch biosynthesis pathway was adapted from Nougue and Corbi []. Heat maps depict the relative abundance of individual proteins throughout development in pericarp and endosperm. Metabolic pathway showing the major points of regulation for starch biosynthetic. The color scale shows the relative abundance of individual proteins throughout development (blue, ≤0.67-fold; yellow, ≥1.5-fold). Abbreviations for enzymes (red) are: SH2, shrunken2 (GRMZM2G429899); SuSy2, sucrose synthase 2 (GRMZM2G318780); AGPase 1, ADP glucose pyrophosphorylase (GRMZM2G163437); DBE, debranching enzyme (GRMZM2G158043); SuSy1, sucrose synthase1 (GRMZM2G152908); ENPP1, ectonucleotide pyrophosphatase (GRMZM2G143165; SU1, sugary 1 (GRMZM2G138060); AGPase 2, ADP glucose pyrophosphorylase 2 (GRMZM2G106213); Sh1, shrunken1 (GRMZM2G089713); SBE1, starch branching enzyme 1 (GRMZM2G088753); FRK1, fructokinase 1 (GRMZM2G086845); SBEa, starch branching enzyme IIa (GRMZM2G073054); BT2, brittle endosperm 2 (GRMZM2G068506); PGI, phosphoglucose isomerase (GRMZM2G065083); FRK2, fructokinase 2 (GRMZM2G051677); SBEb, Starch branching enzyme IIb (GRMZM2G032628); UGPase, UDP glucose pyrophosphorylase (GRMZM2G032003); AGPase3, ADP glucose pyrophosphorylase 3 (GRMZM2G027955); SS, starch synthase (GRMZM2G024993); PGMa, phosphoglucomutase (GRMZM2G023289); GPT, glucose-6-phosphate transmembrane transporter (GRMZM2G140614); PGMb, phosphoglucomutase (GRMZM2G109383).
Paper: iTRAQ-Based Proteomics Analysis and Network Integration for Kernel Tissue Development in Maize. Long Zhang, et al. Int J Mol Sci. 2017 Sep;18(9):1840. PMC5618489, F7
Pathway figure: Dynmics of starch biosynthetic pathway during development stages of pericarp and endosperm
